Relationship between EphB2, FGFR, MAPK, and cell repulsion
Regulation of EphB2 activation and cell repulsion by feedback control of the MAPK pathway. Alexei Poliakov, et al. J Cell Biol. 2008 Dec 1;183(5):933-947. PMC2592822, Figure 9

Model of relationship between EphB2, FGFR, MAPK, and cell repulsion. The diagram depicts relationships deduced in the current study integrated with the results of other studies described in the Discussion. Baseline activation of EphB2 is kept low by LAR and other receptor PTPs, which also limit the amount of ephrin-induced phosphorylation. LAR is down-regulated by FGFR1 activation. In the absence of FGFR1 activation, there is a high level of activation of EphB2 by ephrinB1 involving a positive feedback loop mediated by the MAPK pathway; this positive loop is limited by the inhibition of MAPK by RasGAP. EphB2 activation triggers multiple pathways that promote cell repulsion, one of which involves the inhibition of R-Ras by RasGAP. After induction of Sprouty genes downstream of FGFR, there is inhibition of the positive MAPK loop downstream of EphB2. This shifts the response to inhibition of MAPK by EphB2 and a lower level of EphB2 activation and cell repulsion.

Candidate Homo sapiens genes, from OCR of the figure and alias matching: FGF6, FGF5, FGF2, FGF4, FGF13, MAPK12, FGF20, FGF3, FGF12, MAPK13, FGF14, MAPK1, MAPK14, FGF16, FGF19, FGF1, FGF8, PTPRF, MAPK3, MAPK10, FGF11, FGF22, FGF9, EPHB2, FGFRL1, FGFR1, FGF23, FGF18, FGF7, RRAS, FGFR4, FGFR2, FGF10, FGF21, MAPK9, FGFR3, FGF17, MAPK8, MAPK11
